OptFlux repository model iBP722: Methionine Metabolism
Organism: an organism that the file does not name
7 reactions and 7 genes.
The model file names no subsystems; reactions are grouped by the subsystem or pathway that their identifiers have in BiGG, VMH, KEGG or MetaCyc, so a group may be only a fragment of its pathway.

reaction | equation | compartment | EC | gene rule | PMID
SHSL1: Cystathionine + Succinate <=> O-Succinyl-L-homoserine + L-Cysteine | O-Succinyl-L-homoserine + L-Cysteine => L-Cystathionine + Succinate | cytosol | 2.5.1.48 | Asuc_1846 | -
CYSTL: L-cystathionine L-homocysteine-lyase (deaminating | L-Cystathionine + H2O => NH4+ + Pyruvate + Homocysteine | cytosol | 4.4.1.8 | Asuc_1135 | -
RHCCE: S-(5-deoxy-D-ribos-5-yl)-L-homocysteine homocysteine-lyase [(4S)-4,5-dihydroxypentan-2,3-dione-forming] | S-Ribosyl-L-homocysteine <=> (4S)-4,5-Dihydroxypentan-2,3-dione + Homocysteine | cytosol | 4.4.1.21 | Asuc_0685 | -
METS: 5-Methyltetrahydrofolate:L-homocysteine S-methyltransferase | 5-Methyltetrahydrofolate + Homocysteine => Tetrahydrofolate + L-Methionine | cytosol | 2.1.1.13 | Asuc_1519 | -
METAT: ATP:L-methionine S-adenosyltransferase | L-Methionine + H2O + ATP => Diphosphate + Orthophosphate + S-Adenosyl-L-methionine | cytosol | 2.5.1.6 | Asuc_0835 | -
HCYSMT: S-Adenosyl-L-methionine:L-homocysteine S-methyltransferase | S-Adenosyl-L-methionine + Homocysteine <=> L-Methionine + S-Adenosyl-L-homocysteine | cytosol | 2.1.1.10 | Asuc_1415 | -
AHCYSNS: S-Adenosyl-L-homocysteine homocysteinylribohydrolase | H2O + S-Adenosyl-L-homocysteine => S-Ribosyl-L-homocysteine + Adenine | cytosol | 3.2.2.9 | Asuc_1510 | -